SMG1 (SMG1 homolog, phosphatidylinositol 3-kinase-related kinase (C. elegans))
Signalling relations curated in SPIKE. Organism: Homo sapiens.

Member of: NMD surveillance complex (complex); PIKKs (family)
Upstream: ATM regulates (effect not stated) SMG1 by phosphorylation [Matsuoka 2007, PMID 17525332]
Downstream: SMG1 activates (+) UPF1 by phosphorylation [Brumbaugh 2004, PMID 15175154]
Downstream: SMG1 activates (+) TP53 by phosphorylation [Gehen 2008, PMID 18332866]
Interacts with: TELO2 (IP) [PMID 18160036]; TTI1 (IP) [PMID 20427287, 20810650]; EIF4A2 (IP) [PMID 17353931]